Swainston2016 - Reconstruction of human metabolic network (Recon 2.2) (BioModels MODEL1603150001): Glycosphingolipid metabolism
Organism: Homo sapiens
13 reactions and 5 genes.

1. RE2677, EC 2.4.1.47
   UDP-D-galactose(2-) + N-acylsphingosine => H+ + UDP(3-) + N-acyl-beta-D-galactosylsphingosine  (cytoplasm)
   Evidence: PMID 423891, 9125199

2. RE2666
   UDP-D-galactose(2-) + N-acyl-beta-D-galactosylsphingosine => H+ + UDP(3-) + Digalactosylceramide  (cytoplasm)
   Evidence: PMID 7930586

3. RE2677, EC 2.4.1.47
   UDP-D-galactose(2-) + N-acylsphingosine => H+ + UDP(3-) + N-acyl-beta-D-galactosylsphingosine  (extracellular space)
   Evidence: PMID 423891, 9125199
   Note: IT - fixed proton

4. RE2677, EC 2.4.1.47
   UDP-D-galactose(2-) + N-acylsphingosine => H+ + UDP(3-) + N-acyl-beta-D-galactosylsphingosine  (Golgi apparatus)
   Evidence: PMID 423891, 9125199

5. RE2666
   UDP-D-galactose(2-) + N-acyl-beta-D-galactosylsphingosine => H+ + UDP(3-) + Digalactosylceramide  (Golgi apparatus)
   Genes: B4GALT6
   Evidence: PMID 7930586

6. RE2677, EC 2.4.1.47
   UDP-D-galactose(2-) + N-acylsphingosine => H+ + UDP(3-) + N-acyl-beta-D-galactosylsphingosine  (nucleus)
   Evidence: PMID 423891, 9125199
   Note: IT - fixed proton

7. RE2677, EC 2.4.1.47
   N-acylsphingosine + UDP-D-galactose(2-) => H+ + UDP(3-) + N-acyl-beta-D-galactosylsphingosine  (endoplasmic reticulum)
   Genes: UGT8 or B4GALT6
   Evidence: PMID 423891, 9125199
   Note: IT - fixed proton

8. RE2680
   UDP-D-galactose(2-) + D-glucosyl-N-acylsphingosine => H+ + UDP(3-) + beta-D-galactosyl-(1->4)-beta-D-glucosyl-(1<->1)-N-acylsphingosine  (cytoplasm)
   Evidence: PMID 11172001

9. RE2722, EC 2.8.2.11
   3'-phosphonato-5'-adenylyl sulfate(4-) + beta-D-galactosyl-(1->4)-beta-D-glucosyl-(1<->1)-N-acylsphingosine => adenosine 3',5'-bismonophosphate(4-) + Lactosylceramide sulfate  (cytoplasm)
   Genes: SULT1A3 or GAL3ST1
   Evidence: PMID 1330860

10. RE2717, EC 3.2.1.46
   H2O + psychosine(1+) <=> sphingosine(1+) + D-galactose  (lysosome)
   Genes: GALC
   Evidence: PMID 8281145

11. RE2718, EC 2.8.2.11
   3'-phosphonato-5'-adenylyl sulfate(4-) + psychosine(1+) => H+ + adenosine 3',5'-bismonophosphate(4-) + psychosine sulfate  (cytoplasm)
   Genes: SULT1A3 or GAL3ST1
   Evidence: PMID 1330860

12. RE2718, EC 2.8.2.11
   3'-phosphonato-5'-adenylyl sulfate(4-) + psychosine(1+) => H+ + adenosine 3',5'-bismonophosphate(4-) + psychosine sulfate  (Golgi apparatus)
   Genes: GAL3ST1
   Evidence: PMID 1330860

13. RE2722, EC 2.8.2.11
   beta-D-galactosyl-(1->4)-beta-D-glucosyl-(1<->1)-N-acylsphingosine + 3'-phosphonato-5'-adenylyl sulfate(4-) => adenosine 3',5'-bismonophosphate(4-) + Lactosylceramide sulfate  (Golgi apparatus)
   Genes: GAL3ST1
   Evidence: PMID 1330860

Genes: B4GALT6, UGT8, GALC, SULT1A3, GAL3ST1